MNXR111054: R07406

Reaction: 3-amino-2-oxopropyl phosphate (MNXM1213) + CO2 (MNXM13) = (2S)-2-amino-3-oxo-4-(phosphonatooxy)butanoate(3-) (MNXM1979) + 2 H(+) (MNXM1)
Mass and charge balanced.
EC numbers: 1.1.1.262 (4-hydroxythreonine-4-phosphate dehydrogenase)

The same reaction in each source database:
- KEGG R07406: 2-Amino-3-oxo-4-phosphonooxybutyrate <=> 3-Amino-2-oxopropyl phosphate + CO2
- ModelSEED rxn05116 (R07406; 3-amino-2-oxopropyl phophate synthatse, Spontaneous Reaction): H+ + 2-Amino-3-oxo-4-phosphonooxybutyrate = CO2 + 3-Amino-2-oxopropyl phosphate
- VMH AMOPBHL: h + 2-Amino-3-oxo-4-phosphonooxybutyrate => Carbon dioxide + 3-Amino-2-oxopropyl phosphate
